lipostabil
Rattus norvegicus, Comparative Toxicogenomics Database, MeSH C005152

Interactions in context:
- lipostabil inhibits the reaction [Ethanol results in increased expression of IL1B mRNA] (PMID 17887948)
- lipostabil inhibits the reaction [Ethanol results in increased expression of MMP9 mRNA] (PMID 17887948)
- lipostabil inhibits the reaction [Ethanol promotes the reaction [Lipopolysaccharides results in increased activity of [RELA protein binds to NFKB1 protein]]] (PMID 17887948)
- lipostabil inhibits the reaction [Ethanol results in increased activity of [RELA protein binds to NFKB1 protein]] (PMID 17887948)
- lipostabil inhibits the reaction [Ethanol results in increased expression of TNF mRNA] (PMID 17887948)
